Pathway figure: KLA increases mRNA expression of genes involved in sphingolipid biosynthesis
Paper: Kdo2-Lipid A, a TLR4-specific Agonist, Induces de Novo Sphingolipid Biosynthesis in RAW264.7 Macrophages, Which Is Essential for Induction of Autophagy. Kacee Sims, et al. J Biol Chem. 2010 Dec 3;285(49):38568-38579. PMC2992289, F5
Candidate Homo sapiens genes, from OCR of the figure and alias matching: SPHK2, ASAH2, CERS4, CERS2, CERS1, CERS3, CERS6, CERK, SMPD2

Caption: KLA increases mRNA expression of genes involved in sphingolipid biosynthesis. Gene expression data for the sphingolipid metabolic enzymes following 24 h of treatment with KLA (100 ng/ml) using the KEGG-based microarray analysis tool (GenMAPP version 2.1) that has been modified to display this pathway more completely. The coloration is log2-fold change in expression following treatment with KLA (100 ng/ml) for 24 h from microarray data generated by the LIPID MAPS Consortium. The sphingolipid metabolites and genes (with the gene abbreviations shown in boxes or enzyme names where gene names are ambiguous) are given for the condensation of serine and palmitoyl-CoA to form 3-ketosphinganine (3-ketoSa) by serine palmitoyltransferase (SPT), which is reduced to sphinganine (Sa), acylated to dihydroceramides (DHCer) by (DH)Cer synthases (CerS), and incorporated into more complex DH-sphingolipids (the 1-phosphate (DHCer-1-P) sphingomyelins (DHSM), glucosylceramides (DHGlcCer), galactosylceramides (DHGalCer)) or desaturated to Cer followed by headgroup addition. Also included are a number of the catabolic genes, e.g. sphingomyelinases (SMPD), ceramidases (ASAH), sphingosine kinases (SphK) for the formation of sphinganine 1-phosphate (Sa1P) and sphingosine 1-phosphate (So1P), and phosphatases for the reverse reaction and the lyase that cleaves sphingoid base 1-phosphates to ethanolamine phosphate (EP), hexadecanal (C16:0al), and hexadecenal (C16:1al).
